Pathway: 7,8-dihydroneopterin triphosphate biosynthesis
Organism: Solanum lycopersicum (Tomato) (Lycopersicon esculentum)

Class: Cofactor biosynthesis

Sub-pathway: 7,8-dihydroneopterin triphosphate from GTP
Step 1 of 1: GTP cyclohydrolase 1, gene GCH1 (Solyc06g083230), UniProt Q8VYU3, EC 3.5.4.16
  GTP + H2O = 7,8-dihydroneopterin 3'-triphosphate + formate + H(+) [RHEA:17473] PMID:12221287
  Function: GTP cyclohydrolase 1 is the first enzyme in the biosynthetic pathway leading to folic acid.
